Caption: Representation of glutamate, GABA, and DA projections onto direct (D1) and indirect pathway (D2) MSNs in HD. In WT (left), DA released by nigrostriatal inputs activates glutamate and GABA release onto D1 MSNs while it decreases glutamate and GABA release onto D2 MSNs. In early HD (middle), increased DA transmission leads to increased release of glutamate and GABA onto D1 MSNs. There is no change onto D2 MSNs, suggesting changes in indirect pathway MSNs might occur at a different time point or involve other mechanisms. In late HD (right), D1 MSNs display decreases in glutamate transmission, presumably due to loss of corticostriatal inputs and/or decreased DA transmission. In contrast, D2 MSNs display only a small decrease in glutamate synaptic inputs while GABA synaptic transmission is increased, probably through altered D2 receptor function.
Paper: Altered Balance of Activity in the Striatal Direct and Indirect Pathways in Mouse Models of Huntington's Disease. Véronique M. André, et al. Front Syst Neurosci. 2011;5:46. PMC3118454, F6
Pathway figure: Representation of glutamate, GABA, and DA projections onto direct (D1) and indirect pathway (D2) MSNs in HD
